Reaction: Cholesterol ester (from FULLR2) (MNXM10930) + 1-octacosanoyl-sn-glycero-3-phosphocholine (MNXM1101878) = cholesterol (MNXM726122) + phosphatidylcholine(1+) (MNXM726687)
Not balanced or not checked.
Compounds:
- Cholesterol ester (from FULLR2) (MNXM10930; biggM:xolest2_hs), C28H45O2*, charge 0, SMILES [*]C(=O)O[C@H]1CC[C@@]2(C)C(=CC[C@H]3[C@@H]4CC[C@H]([C@H](C)CCCC(C)C)[C@@]4(C)CC[C@@H]32)C1
- 1-octacosanoyl-sn-glycero-3-phosphocholine (MNXM1101878; slm:000020769), C36H74NO7P, charge 0, SMILES CCCCCCCCCCCCCCCCCCCCCCCCCCCC(=O)OC[C@@H](O)COP(=O)([O-])OCC[N+](C)(C)C
- cholesterol (MNXM726122; chebi:16113), C27H46O, charge 0, SMILES CC(C)CCC[C@@H](C)[C@H]1CC[C@H]2[C@@H]3CC=C4C[C@@H](O)CC[C@]4(C)[C@H]3CC[C@]12C
- phosphatidylcholine(1+) (MNXM726687; chebi:49183), C10H19NO8P*2, charge 1, SMILES [*]C(=O)OCC(COP(=O)(O)OCC[N+](C)(C)C)OC([*])=O

The same reaction in each source database:
- BiGG: Cholesterol ester (from FULLR2) + Lysopc A C28:0 = Chsterol c + Phosphatidylcholine (homo sapiens)

Names: Lecithin-Cholesterol Acyltransferase, Formation of Lysopc A C28:0

Source identifiers: BiGG LCAT53e
MetaNetX MNXR159143
